CellML model, repository ModelEngineering/ExplorerSB: Improved guinea-pig ventricular cell model incorporating a diadic space, IKr and IKs, and length- and tension-dependent processes

Publication: PMID 9487284

This version has been curated and unit-checked by Penny Noble and is known to run in PCEnv and COR. This is the EXTENDED model, which includes everything from the BASIC variant and also acetylcholine dependent modulation and contraction modelling, but not stretch and fibroblast simulation. This model is parameterised the same as the BASIC model, with all additional variables set to zero. The values for these variables can be found in Noble et al.'s 1998 paper. This model also has a PCEnv session file associated with it.
ABSTRACT: The guinea-pig ventricular cell model, originally developed by Noble et al in 1991, has been greatly extended to include accumulation and depletion of calcium in a diadic space between the sarcolemma and the sarcoplasmic reticulum where, according to contempory understanding, the majority of calcium-induced calcium release is triggered. The calcium in this space is also assumed to play the major role in calcium-induced inactivation of the calcium current. Delayed potassium current equations have been developed to include the rapid (IKr) and slow (IKs) components of the delayed rectifier current based on the data of of Heath and Terrar, along with data from Sanguinetti and Jurkiewicz. Length- and tension-dependent changes in mechanical and electrophysiological processes have been incorporated as described recently by Kohl et al. Drug receptor interactions have started to be developed, using the sodium channel as the first target. The new model has been tested against experimental data on action potential clamp, and on force-interval and duration-interval relations; it has been found to reliably reproduce experimental observations.
The original paper reference is cited below:
Improved guinea-pig ventricular cell model incorporating a diadic space, IKr and IKs, and length- and tension-dependent processes, Denis Noble, Anthony Varghese, Peter Kohl and Penelope Noble, 1998, Can J Cardiol, 14, 123-134. PubMed ID: 9487284

Component membrane
  values: V = -92.8493 millivolt, R = 8314.47 joule per kilomole kelvin, T = 310 kelvin, F = 96485.3 coulomb per mole, Cm = 9.5e-05 microF, stim_start = 0.1 second, stim_end = 1000 second, stim_period = 0.5 second, stim_duration = 0.003 second, stim_amplitude = -3 nanoA
  i_Stim = {stim_amplitude if time >= stim_start and time <= stim_end and time - stim_start - floor((time - stim_start) / stim_period) * stim_period <= stim_duration; otherwise 0}
  d(V)/dtime = (-1) / Cm * (i_Stim + i_K1 + i_to + i_Kr + i_Ks + i_K_ATP + i_K_ACh + i_NaK + i_Na + i_b_Na + i_p_Na + i_Ca_L_Na_cyt + i_Ca_L_Na_ds + i_NaCa_cyt + i_NaCa_ds + i_Ca_L_Ca_cyt + i_Ca_L_Ca_ds + i_Ca_L_K_cyt + i_Ca_L_K_ds + i_b_Ca)
Component reversal_potentials
  values: P_kna = 0.03
  E_Na = R * T / F * ln(Na_o / Na_i)
  E_K = R * T / F * ln(K_o / K_i)
  E_Ks = R * T / F * ln((K_o + P_kna * Na_o) / (K_i + P_kna * Na_i))
  E_Ca = 0.5 * R * T / F * ln(Ca_o / Ca_i)
  E_mh = R * T / F * ln((Na_o + 0.12 * K_o) / (Na_i + 0.12 * K_i))
Component time_independent_potassium_current
  values: K_mk1 = 10 millimolar, g_K1 = 0.5 microS, shiftK1 = 10 millivolt, steepK1 = 1.25
  i_K1 = g_K1 * K_o / (K_o + K_mk1) * (V - E_K) / (1 + exp((V - E_K - shiftK1) * F * steepK1 / (R * T)))
Component rapid_delayed_rectifier_potassium_current
  values: g_Kr1 = 0.0021 microS, g_Kr2 = 0.0013 microS
  i_Kr = (g_Kr1 * xr1 + g_Kr2 * xr2) * 1 / (1 + exp((V + 9) / 22.4)) * (V - E_K)
Component rapid_delayed_rectifier_potassium_current_xr1_gate
  values: xr1 = 1.03e-05
  alpha_xr1 = 50 / (1 + exp((-(V - 5)) / 9))
  beta_xr1 = 0.05 * exp((-(V - 20)) / 15)
  d(xr1)/dtime = alpha_xr1 * (1 - xr1) - beta_xr1 * xr1
Component rapid_delayed_rectifier_potassium_current_xr2_gate
  values: xr2 = 2e-07
  alpha_xr2 = 50 / (1 + exp((-(V - 5)) / 9))
  beta_xr2 = 0.4 * exp(-((V + 30) / 30)^3)
  d(xr2)/dtime = alpha_xr2 * (1 - xr2) - beta_xr2 * xr2
Component slow_delayed_rectifier_potassium_current
  values: g_Ks = 0.0026 microS
  i_Ks = g_Ks * xs^2 * (V - E_Ks)
Component slow_delayed_rectifier_potassium_current_xs_gate
  values: xs = 0.001302
  alpha_xs = 14 / (1 + exp((-(V - 40)) / 9))
  beta_xs = 1 * exp((-V) / 45)
  d(xs)/dtime = alpha_xs * (1 - xs) - beta_xs * xs
Component ATP_dependent_potassium_current
  values: g_K_ATP = 0 microS, K_ATP = 0.1 millimolar, ATP = 0 millimolar
  i_K_ATP = g_K_ATP * (V + 80) / (1 + (ATP / K_ATP)^2)
Component sodium_activated_potassium_current
  values: g_K_Na = 0 microS, K_kna = 20 millimolar
  i_KNa = g_K_Na * Na_i / (Na_i + K_kna) * (V - E_K)
Component fast_sodium_current
  values: g_Na = 2.5 microS
  i_Na = g_Na * m^3 * h * (V - E_mh)
Component fast_sodium_current_m_gate
  values: m = 0.0016203, delta_m = 1e-05 millivolt
  E0_m = V + 41
  alpha_m = {2000 if abs(E0_m) < delta_m; otherwise 200 * E0_m / (1 - exp((-0.1) * E0_m))}
  beta_m = 8000 * exp((-0.056) * (V + 66))
  d(m)/dtime = alpha_m * (1 - m) - beta_m * m
Component fast_sodium_current_h_gate
  values: h = 0.994404, shift_h = 0 millivolt
  alpha_h = 20 * exp((-0.125) * (V + 75 - shift_h))
  beta_h = 2000 / (1 + 320 * exp((-0.1) * (V + 75 - shift_h)))
  d(h)/dtime = alpha_h * (1 - h) - beta_h * h
Component persistent_sodium_current
  values: g_pna = 0.004 microS
  i_p_Na = g_pna * 1 / (1 + exp((-(V + 52)) / 8)) * (V - E_Na)
Component sodium_background_current
  values: g_bna = 0.0006 microS
  i_b_Na = g_bna * (V - E_Na)
Component L_type_Ca_channel
  values: P_Ca_L = 0.1 nanoA per millimolar, P_CaK = 0.002, P_CaNa = 0.01, Km_f2 = 100000 millimolar, Km_f2ds = 0.001 millimolar, R_decay = 20 per second, FrICa = 1
  i_Ca_L_Ca_cyt = (1 - FrICa) * 4 * P_Ca_L * d * f * f2 * (V - 50) * F / (R * T) / (1 - exp((-(V - 50)) * F * 2 / (R * T))) * (Ca_i * exp(100 * F / (R * T)) - Ca_o * exp((-(V - 50)) * F * 2 / (R * T)))
  i_Ca_L_K_cyt = (1 - FrICa) * P_CaK * P_Ca_L * d * f * f2 * (V - 50) * F / (R * T) / (1 - exp((-(V - 50)) * F / (R * T))) * (K_i * exp(50 * F / (R * T)) - K_o * exp((-(V - 50)) * F / (R * T)))
  i_Ca_L_Na_cyt = (1 - FrICa) * P_CaNa * P_Ca_L * d * f * f2 * (V - 50) * F / (R * T) / (1 - exp((-(V - 50)) * F / (R * T))) * (Na_i * exp(50 * F / (R * T)) - Na_o * exp((-(V - 50)) * F / (R * T)))
  i_Ca_L_Ca_ds = FrICa * 4 * P_Ca_L * d * f * f2ds * (V - 50) * F / (R * T) / (1 - exp((-(V - 50)) * F * 2 / (R * T))) * (Ca_i * exp(100 * F / (R * T)) - Ca_o * exp((-(V - 50)) * F * 2 / (R * T)))
  i_Ca_L_K_ds = FrICa * P_CaK * P_Ca_L * d * f * f2ds * (V - 50) * F / (R * T) / (1 - exp((-(V - 50)) * F / (R * T))) * (K_i * exp(50 * F / (R * T)) - K_o * exp((-(V - 50)) * F / (R * T)))
  i_Ca_L_Na_ds = FrICa * P_CaNa * P_Ca_L * d * f * f2ds * (V - 50) * F / (R * T) / (1 - exp((-(V - 50)) * F / (R * T))) * (Na_i * exp(50 * F / (R * T)) - Na_o * exp((-(V - 50)) * F / (R * T)))
  i_Ca_L = i_Ca_L_Ca_cyt + i_Ca_L_K_cyt + i_Ca_L_Na_cyt + i_Ca_L_Ca_ds + i_Ca_L_K_ds + i_Ca_L_Na_ds
Component L_type_Ca_channel_d_gate
  values: d = 0, speed_d = 3
  E0_d = V + 24 - 5
  alpha_d = {120 if abs(E0_d) < 0.0001; otherwise 30 * E0_d / (1 - exp((-E0_d) / 4))}
  beta_d = {120 if abs(E0_d) < 0.0001; otherwise 12 * E0_d / (exp(E0_d / 10) - 1)}
  d(d)/dtime = speed_d * (alpha_d * (1 - d) - beta_d * d)
Component L_type_Ca_channel_f_gate
  values: f = 1, speed_f = 0.3, delta_f = 0.0001 millivolt
  E0_f = V + 34
  alpha_f = {25 if abs(E0_f) < delta_f; otherwise 6.25 * E0_f / (exp(E0_f / 4) - 1)}
  beta_f = 12 / (1 + exp((-1) * (V + 34) / 4))
  d(f)/dtime = speed_f * (alpha_f * (1 - f) - beta_f * f)
Component L_type_Ca_channel_f2_gate
  values: f2 = 0.93492
  d(f2)/dtime = 1 - 1 * (Ca_i / (Km_f2 + Ca_i) + f2)
Component L_type_Ca_channel_f2ds_gate
  values: f2ds = 0.965196
  d(f2ds)/dtime = R_decay * (1 - (Ca_ds / (Km_f2ds + Ca_ds) + f2ds))
Component calcium_background_current
  values: g_bca = 0.00025 microS
  i_b_Ca = g_bca * (V - E_Ca)
Component transient_outward_current
  values: g_to = 0.005 microS, g_tos = 0
  i_to = g_to * (g_tos + s * (1 - g_tos)) * r * (V - E_K)
Component transient_outward_current_s_gate
  values: s = 0.994865
  alpha_s = 0.033 * exp((-V) / 17)
  beta_s = 33 / (1 + exp((-0.125) * (V + 10)))
  d(s)/dtime = alpha_s * (1 - s) - beta_s * s
Component transient_outward_current_r_gate
  values: r = 0
  d(r)/dtime = 333 * (1 / (1 + exp((-(V + 4)) / 5)) - r)
Component ACh_dependent_potassium_current
  values: g_KACh = 0 microS, ACh = 5 millimolar, K_D = 0.00013 millimolar
  i_K_ACh = g_KACh * K_o / (K_o + K_mk1) * x_ACh * 1 / (1 + (K_D / ACh)^2) * (V - E_K) / (1 + exp(2 * F * (V - (E_K + 10)) / (R * T)))
Component ACh_dependent_potassium_current_xACh_gate
  values: x_ACh = 0, alpha_ACh = 0.5 per second, beta_ACh = 0.5 per second
  d(x_ACh)/dtime = alpha_ACh * (1 - x_ACh) - beta_ACh * x_ACh
Component sodium_potassium_pump
  values: i_NaK_max = 0.7 nanoA, K_mK = 1 millimolar, K_mNa = 40 millimolar
  i_NaK = i_NaK_max * K_o / (K_mK + K_o) * Na_i / (K_mNa + Na_i)
Component sodium_calcium_exchanger
  values: k_NaCa = 0.0005 nanoA, n_NaCa = 3, d_NaCa = 0, gamma = 0.5, FRiNaCa = 0.001
  i_NaCa_cyt = (1 - FRiNaCa) * k_NaCa * (exp(gamma * (n_NaCa - 2) * V * F / (R * T)) * Na_i^n_NaCa * Ca_o - exp((gamma - 1) * (n_NaCa - 2) * V * F / (R * T)) * Na_o^n_NaCa * Ca_i) / ((1 + d_NaCa * (Ca_i * Na_o^n_NaCa + Ca_o * Na_i^n_NaCa)) * (1 + Ca_i / 0.0069))
  i_NaCa_ds = FRiNaCa * k_NaCa * (exp(gamma * (n_NaCa - 2) * V * F / (R * T)) * Na_i^n_NaCa * Ca_o - exp((gamma - 1) * (n_NaCa - 2) * V * F / (R * T)) * Na_o^n_NaCa * Ca_ds) / ((1 + d_NaCa * (Ca_ds * Na_o^n_NaCa + Ca_o * Na_i^n_NaCa)) * (1 + Ca_ds / 0.0069))
  i_NaCa = i_NaCa_cyt + i_NaCa_ds
Component sarcoplasmic_reticulum_calcium_pump
  values: K_cyca = 0.0003 millimolar, K_xcs = 0.4, K_srca = 0.5 millimolar, alpha_up = 0.4 millimolar per second, beta_up = 0.03 millimolar per second
  K_1 = K_cyca * K_xcs / K_srca
  K_2 = Ca_i + Ca_up * K_1 + K_cyca * K_xcs + K_cyca
  i_up = Ca_i / K_2 * alpha_up - Ca_up * K_1 / K_2 * beta_up
Component calcium_translocation
  i_trans = 50 * (Ca_up - Ca_rel)
Component calcium_release
  values: K_leak_rate = 0.05 per second, K_m_rel = 250 per second, K_m_Ca_cyt = 0.0005 millimolar, K_m_Ca_ds = 0.01 millimolar, ActFrac = 0.0042614, ProdFrac = 0.406815
  VoltDep = exp(0.08 * (V - 40))
  CaiReg = Ca_i / (Ca_i + K_m_Ca_cyt)
  CadsReg = Ca_ds / (Ca_ds + K_m_Ca_ds)
  RegBindSite = CaiReg + (1 - CaiReg) * CadsReg
  ActRate = 0 * VoltDep + 500 * RegBindSite^2
  InactRate = 60 + 500 * RegBindSite^2
  SpeedRel = {5 if V < -50; otherwise 1}
  PrecFrac = 1 - ActFrac - ProdFrac
  d(ActFrac)/dtime = PrecFrac * SpeedRel * ActRate - ActFrac * SpeedRel * InactRate
  d(ProdFrac)/dtime = ActFrac * SpeedRel * InactRate - SpeedRel * 1 * ProdFrac
  i_rel = ((ActFrac / (ActFrac + 0.25))^2 * K_m_rel + K_leak_rate) * Ca_rel
Component extracellular_sodium_concentration
  values: Na_o = 140 millimolar
Component intracellular_sodium_concentration
  values: Na_i = 7.33212 millimolar
  d(Na_i)/dtime = (-1) / (1 * V_i * F) * (i_Na + i_p_Na + i_b_Na + 3 * i_NaK + 3 * i_NaCa_cyt + i_Ca_L_Na_cyt + i_Ca_L_Na_ds)
Component extracellular_calcium_concentration
  values: Ca_o = 2 millimolar
Component extracellular_potassium_concentration
  values: K_o = 4 millimolar
Component intracellular_potassium_concentration
  values: K_i = 136.564 millimolar
  d(K_i)/dtime = (-1) / (1 * V_i * F) * (i_K1 + i_Kr + i_Ks + i_Ca_L_K_cyt + i_Ca_L_K_ds + i_to - 2 * i_NaK)
Component intracellular_calcium_concentration
  values: Ca_i = 1.4e-05 millimolar, Ca_ds = 1.88e-05 millimolar, Ca_up = 0.453189 millimolar, Ca_rel = 0.448193 millimolar, Ca_Calmod = 0.0005555 millimolar, Ca_Trop = 0.0003542 millimolar, Calmod = 0.02 millimolar, Trop = 0.05 millimolar, alpha_Calmod = 100000 per millimolar second, beta_Calmod = 50 per second, alpha_Trop = 100000 per millimolar second, beta_Trop = 200 per second, radius = 12 micrometre, length = 74 micrometre, V_ds_ratio = 0.1, V_rel_ratio = 0.1, V_e_ratio = 0.4, V_up_ratio = 0.01, Kdecay = 10 per second
  V_Cell = 3.14159 * (radius / 1000)^2 * length / 1000
  V_i_ratio = 1 - V_e_ratio - V_up_ratio - V_rel_ratio
  V_i = V_Cell * V_i_ratio
  d(Ca_i)/dtime = (-1) / (2 * 1 * V_i * F) * (i_Ca_L_Ca_cyt + i_b_Ca - 2 * i_NaCa_cyt - 2 * i_NaCa_ds) + Ca_ds * V_ds_ratio * Kdecay + i_rel * V_rel_ratio / V_i_ratio - d(Ca_Calmod)/dtime - d(Ca_Trop)/dtime - i_up
  d(Ca_ds)/dtime = (-1) * i_Ca_L_Ca_ds / (2 * 1 * V_ds_ratio * V_i * F) - Ca_ds * Kdecay
  d(Ca_up)/dtime = V_i_ratio / V_up_ratio * i_up - i_trans
  d(Ca_rel)/dtime = V_up_ratio / V_rel_ratio * i_trans - i_rel
  d(Ca_Calmod)/dtime = alpha_Calmod * Ca_i * (Calmod - Ca_Calmod) - beta_Calmod * Ca_Calmod
  d(Ca_Trop)/dtime = alpha_Trop * Ca_i * (Trop - Ca_Trop) - beta_Trop * Ca_Trop
Component contraction
  values: light_chain = 3.32e-05, cross_bridge = 8.09e-05, KCont1 = 12000 per second, KCont2 = 100 per second, KCont3 = 60 per second, KCont4 = 25 per second, sarcomere_length = 2 micrometre, cross_bridge_density = 0.05 per micrometre
  XCont2 = Ca_Calmod / Calmod
  XCont1 = Ca_Trop / Trop
  d(light_chain)/dtime = KCont1 * XCont1^2 * XCont2 * (1 - light_chain) - KCont2 * light_chain
  d(cross_bridge)/dtime = KCont3 * light_chain * (1 - cross_bridge) - KCont4 * cross_bridge
  tension_rest = 0.0002 * exp(2 * sarcomere_length)
  tension_active = {1 - exp((-3) * (sarcomere_length - 1)) if sarcomere_length > 1; otherwise 0}
  overlap = {1 - 0.625 * (sarcomere_length - 2) if sarcomere_length > 2; otherwise 1}
  cross_bridge_availability = tension_active * overlap * cross_bridge_density
  isometric_tension = cross_bridge * cross_bridge_availability + tension_rest